MNXR164823: reaction in the MetaNetX namespace

Reaction: diphosphate + AMP + guanidinoacetyl-[polyketide synthase] = a holo acp domain within a [polyketide synthase] + ATP + guanidinoacetate
Mass and charge balanced.
Compounds:
- diphosphate (MNXM11; chebi:33019), HO7P2, charge -3, SMILES [H]OP(=O)([O-])OP(=O)([O-])[O-]
- AMP (MNXM728294; chebi:456215), C10H12N5O7P, charge -2, SMILES NC1=NC=NC2=C1N=CN2[C@@H]1O[C@H](COP(=O)([O-])[O-])[C@@H](O)[C@H]1O
- guanidinoacetyl-[polyketide synthase] (MNXM743902; metacycM:Guanidinoacetyl-PKS), C17H31N6O9PS*2, charge 0, SMILES [*]N[C@@H](COP(=O)([O-])OCC(C)(C)[C@@H](O)C(=O)NCCC(=O)NCCSC(=O)CNC(N)=[NH2+])C([*])=O
- a holo acp domain within a [polyketide synthase] (MNXM3339; metacycM:Polyketide-ACP-Proteins), C14H25N3O8PS*2, charge -1, SMILES [*]N[C@@H](COP(=O)([O-])OCC(C)(C)[C@@H](O)C(=O)NCCC(=O)NCCS)C([*])=O
- ATP (MNXM3; chebi:30616), C10H12N5O13P3, charge -4, SMILES NC1=NC=NC2=C1N=CN2[C@@H]1O[C@H](COP(=O)([O-])OP(=O)([O-])OP(=O)([O-])[O-])[C@@H](O)[C@H]1O
- guanidinoacetate (MNXM730869; chebi:57742), C3H7N3O2, charge 0, SMILES NC(=[NH2+])NCC(=O)[O-]
EC numbers: 6.2.1

The same reaction in each source database:
- MetaCyc RXN-20452: guanidinoacetate + a holo acp domain within a [polyketide synthase] + ATP => guanidinoacetyl-[polyketide synthase] + AMP + diphosphate
